Participants:
- D-glucose [D-glucopyranose] (outside): CHEBI:4167; formula C6H12O6, charge 0; SMILES OC[C@H]1OC(O)[C@H](O)[C@@H](O)[C@@H]1O
- D-glucose [D-glucopyranose] (inside): CHEBI:4167; formula C6H12O6, charge 0; SMILES OC[C@H]1OC(O)[C@H](O)[C@@H](O)[C@@H]1O
Reaction SMILES (left to right): OC[C@H]1OC(O)[C@H](O)[C@@H](O)[C@@H]1O>>OC[C@H]1OC(O)[C@H](O)[C@@H](O)[C@@H]1O
Status: approved, transport across a membrane, chemically balanced.

Enzymes curated in Swiss-Prot (59 proteins, 23 organisms):
- Drosophila melanogaster (Fruit fly): Tret1, Trehalose transporter 1 (A1Z8N1; experimental; PMID:34032568)
- Homo sapiens (Human): SLC2A10, Solute carrier family 2, facilitated glucose transporter member 10 (O95528; experimental; PMID:11592815); SLC2A1, Solute carrier family 2, facilitated glucose transporter member 1 (P11166; experimental; PMID:10227690, PMID:10954735, PMID:25982116, PMID:27078104, PMID:32860739); SLC2A2, Solute carrier family 2, facilitated glucose transporter member 2 (P11168; experimental; PMID:23396969, PMID:28083649, PMID:29548810, PMID:8457197); SLC2A3, Solute carrier family 2, facilitated glucose transporter member 3 (P11169; experimental; PMID:26176916, PMID:32860739, PMID:8457197, PMID:9477959); SLC2A4, Solute carrier family 2, facilitated glucose transporter member 4 (P14672; by similarity); SLC2A7, Solute carrier family 2, facilitated glucose transporter member 7 (Q6PXP3; experimental; PMID:16186102, PMID:29548810); SLC2A12, Solute carrier family 2, facilitated glucose transporter member 12 (Q8TD20; by similarity); SLC2A14, Solute carrier family 2, facilitated glucose transporter member 14 (Q8TDB8; experimental; PMID:28971850); SLC2A11, Solute carrier family 2, facilitated glucose transporter member 11 (Q9BYW1; experimental; PMID:12175779); SLC2A8, Solute carrier family 2, facilitated glucose transporter member 8 (Q9NY64; by similarity)
- Mus musculus (Mouse): Slc2a7, Solute carrier family 2, facilitated glucose transporter member 7 (P0C6A1; by similarity); Slc2a4, Solute carrier family 2, facilitated glucose transporter member 4 (P14142; by similarity); Slc2a2, Solute carrier family 2, facilitated glucose transporter member 2 (P14246; by similarity); Slc2a1, Solute carrier family 2, facilitated glucose transporter member 1 (P17809; by similarity); Slc2a3, Solute carrier family 2, facilitated glucose transporter member 3 (P32037; by similarity); Slc2a12, Solute carrier family 2, facilitated glucose transporter member 12 (Q8BFW9; curator inference; PMID:23041416); Slc2a10, Solute carrier family 2, facilitated glucose transporter member 10 (Q8VHD6; by similarity); Slc2a8, Solute carrier family 2, facilitated glucose transporter member 8 (Q9JIF3; experimental; PMID:23396969)
- Oryza sativa subsp. japonica (Rice): SWEET1B, Bidirectional sugar transporter SWEET1b (Q60EC2; experimental; PMID:38183427)
- Plasmodium falciparum (isolate 3D7): HT1, Hexose transporter 1 (Q7KWJ5; physiological direction left-to-right; experimental; PMID:10066789, PMID:10954735, PMID:12238947, PMID:12792024, PMID:31996846, PMID:32860739)
- Plasmodium knowlesi: HT1, Hexose transporter 1 (Q8I762; physiological direction left-to-right; experimental; PMID:12238947)
- Plasmodium vivax: HT1, Hexose transporter 1 (Q700M0; physiological direction left-to-right; experimental; PMID:15107012)
- Plasmodium vivax (strain Brazil I): HT1, Hexose transporter 1 (A0A0J9SZQ5; physiological direction left-to-right; experimental; PMID:12792024, PMID:15107012)
- Plasmodium yoelii yoelii: HT1, Hexose transporter 1 (Q7RR38; physiological direction left-to-right; experimental; PMID:12238947)
- Rattus norvegicus (Rat): Slc2a7, Solute carrier family 2, facilitated glucose transporter member 7 (A4ZYQ5; by similarity); Slc2a1, Solute carrier family 2, facilitated glucose transporter member 1 (P11167; experimental; PMID:2211693); Slc2a2, Solute carrier family 2, facilitated glucose transporter member 2 (P12336; experimental; PMID:3048704); Slc2a4, Solute carrier family 2, facilitated glucose transporter member 4 (P19357; experimental; PMID:2211693, PMID:2645527, PMID:2649253); Slc2a3, Solute carrier family 2, facilitated glucose transporter member 3 (Q07647; by similarity); Slc2a8, Solute carrier family 2, facilitated glucose transporter member 8 (Q9JJZ1; by similarity)
- Toxoplasma gondii: GT1, Hexose transporter 1 (Q8MUM2; physiological direction left-to-right; experimental; PMID:12238947, PMID:19617561)
- Bos taurus (Bovine): SLC2A1, Solute carrier family 2, facilitated glucose transporter member 1 (P27674; by similarity); SLC2A2, Solute carrier family 2, facilitated glucose transporter member 2 (P58351; by similarity); SLC2A3, Solute carrier family 2, facilitated glucose transporter member 3 (P58352; by similarity); SLC2A8, Solute carrier family 2, facilitated glucose transporter member 8 (P58354; by similarity); SLC2A4, Solute carrier family 2, facilitated glucose transporter member 4 (Q27994; by similarity); SLC2A12, Solute carrier family 2, facilitated glucose transporter member 12 (Q5J316; by similarity)
- Canis lupus familiaris (Dog) (Canis familiaris): SLC2A3, Solute carrier family 2, facilitated glucose transporter member 3 (P47842; by similarity); SLC2A4, Solute carrier family 2, facilitated glucose transporter member 4 (Q9XST2; by similarity)
- Danio rerio (Zebrafish) (Brachydanio rerio): slc2a10, Solute carrier family 2, facilitated glucose transporter member 10 (F1R0H0; by similarity); slc2a12, Solute carrier family 2, facilitated glucose transporter member 12 (Q6NWF1; curator inference; PMID:25326603)
- Gallus gallus (Chicken): SLC2A3, Solute carrier family 2, facilitated glucose transporter member 3 (P28568; by similarity); SLC2A1, Solute carrier family 2, facilitated glucose transporter member 1 (P46896; by similarity); SLC2A2, Solute carrier family 2, facilitated glucose transporter member 2 (Q90592; by similarity)
- Macaca fascicularis (Crab-eating macaque) (Cynomolgus monkey): SLC2A12, Solute carrier family 2, facilitated glucose transporter member 12 (Q9BE72; by similarity)
- Oryctolagus cuniculus (Rabbit): SLC2A1, Solute carrier family 2, facilitated glucose transporter member 1 (P13355; by similarity); SLC2A3, Solute carrier family 2, facilitated glucose transporter member 3 (Q9XSC2; by similarity)
- Oryza sativa subsp. indica (Rice): SWEET1B, Bidirectional sugar transporter SWEET1b (B8AYH1; by similarity)
- Ovis aries (Sheep): SLC2A3, Solute carrier family 2, facilitated glucose transporter member 3 (P47843; by similarity); SLC2A1, Solute carrier family 2, facilitated glucose transporter member 1 (P79365; by similarity)
- Pongo abelii (Sumatran orangutan) (Pongo pygmaeus abelii): SLC2A3, Solute carrier family 2, facilitated glucose transporter member 3 (Q5R608; by similarity)
- Sus scrofa (Pig): SLC2A2, Solute carrier family 2, facilitated glucose transporter member 2 (O62786; by similarity); SLC2A3, Solute carrier family 2, facilitated glucose transporter member 3 (O62787; by similarity); SLC2A1, Solute carrier family 2, facilitated glucose transporter member 1 (P20303; by similarity); SLC2A4, Solute carrier family 2, facilitated glucose transporter member 4 (Q9XT10; by similarity)
- Xenopus laevis (African clawed frog): slc2a12, Solute carrier family 2, facilitated glucose transporter member 12 (Q32NG5; by similarity); slc2a10, Solute carrier family 2, facilitated glucose transporter member 10 (Q6GN01; by similarity)
- Xenopus tropicalis (Western clawed frog) (Silurana tropicalis): slc2a10, Solute carrier family 2, facilitated glucose transporter member 10 (Q0P4G6; by similarity)

Literature: PMID:19449892, PMID:19617561, PMID:24847886, PMID:39163817, PMID:31996846

These participants make up RHEA:60376: D-glucose(out) = D-glucose(in)
Cross-references: Reactome R-HSA-198458.5; Reactome R-HSA-429094.3; Reactome R-HSA-450095.5; Reactome R-HSA-499981.3; Reactome R-HSA-5339524.6; Reactome R-HSA-5653873.4; Reactome R-HSA-8875902.4; Reactome R-HSA-8876319.3; Reactome R-HSA-8981553.3; Reactome R-HSA-8981564.4; Reactome R-HSA-8981570.3; Reactome R-HSA-8981574.4
